EC 4.2.3.200: beta-pinacene synthase (BRENDA)

Protein in Dictyostelium discoideum: studied in [Rinkel 2017]
Natural substrates and products in Dictyostelium discoideum: geranylgeranyl diphosphate -> beta-pinacene + diphosphate [Rinkel 2017]
Substrates and products in Dictyostelium discoideum: geranylgeranyl diphosphate -> beta-pinacene + diphosphate (beta-pinacene i.e. 4,8,12-trimethyl-1-(propan-2-yl)cyclotetradeca-1,3,7,11-tetraene. The 1-proR hydrogen atom of geranylgeranyl diphosphate is lost in the reaction) [Rinkel 2017]
Names used in Dictyostelium discoideum: PCS [Rinkel 2017]

References:
[Rinkel 2017] Rinkel, J.; Rabe, P.; Chen, X.; Koellner, T.G.; Chen, F.; Dickschat, J.S. Mechanisms of the diterpene cyclases beta-pinacene synthase from Dictyostelium discoideum and hydropyrene synthase from Streptomyces clavuligerus (2017), Chemistry, 23, 10501-10505 .